# Transferred to 1.14.13.72
EC 1.14.99.16
Class: Oxidoreductases > Acting on paired donors, with incorporation or reduction of molecular oxygen > Miscellaneous

## Comment
Transferred entry: methylsterol monooxygenase. Now EC 1.14.13.72, methylsterol monooxygenase

## History
EC 1.14.99.16 created 1972, deleted 2002
